ATG10: innate immunity interactions
Curated in InnateDB. Organism: Homo sapiens.

Complex of 4 interactors (covalent binding). comigration in sds page, PMID 16963840